Relations of Homo sapiens SLC6A4 in PathBank, through Pathway Commons
The pairs below are inferred automatically from reactions and complexes. Any citations are for those, not for the pair itself.

SLC6A4 catalyses a step that follows the step catalysed by ATP1A1 [PMID 2430951, 2477373, 2559024, 2838329, 7681602, 8798450 and 14 more]; ATP1A2 [PMID 2430951, 2477373, 2559024, 2838329, 7681602, 8798450 and 14 more]; ATP1A3 [PMID 2430951, 2477373, 2559024, 2838329, 7681602, 8798450 and 14 more]; ATP1A4 [PMID 2430951, 2477373, 2559024, 2838329, 7681602, 8798450 and 14 more]; ATP1B1 [PMID 2430951, 2477373, 2559024, 2838329, 7681602, 8798450 and 14 more]; ATP1B2 [PMID 2430951, 2477373, 2559024, 2838329, 7681602, 8798450 and 14 more]; ATP1B3 [PMID 2430951, 2477373, 2559024, 2838329, 7681602, 8798450 and 14 more]; ATP1B4 [PMID 8833915, 9159180, 10456317, 12719981]; FXYD2 [PMID 2430951, 2477373, 2559024, 2838329, 7681602, 8798450 and 10 more]; HCN4; SLC28A1; SLC28A2 [PMID 12719981, 12856181]; SLC28A3 [PMID 12719981, 12856181]; SLC29A1; SLC4A4 [PMID 7681602, 9235899, 9651366, 10347222, 10362779, 10545938 and 6 more].
SLC6A4 catalyses a step that precedes the step catalysed by SLC5A5 [PMID 1372904, 2490366, 7537337, 7789985, 8063771, 8559252 and 9 more].